# 1-Hexadecanoyl-2-(9Z-octadecenoyl)-sn-glycero-3-phosphonoethanolamine
KEGG compound C13878

Properties
Formula: C39H76NO7P
Exact mass: 701.5359
Mol weight: 701.997

Classification
Lipids > GP  Glycerophospholipids > GP17 Glycerophosphonoethanolamines > GP1701 Diacylglycerophosphonoethanolamines

Cross-references
PubChem: 854123
ChEBI: 34085
3DMET: B05665
NIKKAJI: J2.787.074K
